Reaction: H2O + 17-O-Acetylnorajmaline <-> Acetate + Norajmaline (SABIO-RK)
Pathways: Biosynthesis of secondary metabolites; Indole alkaloid biosynthesis
KEGG Reaction: R05880